# Ataxia with Lactic Acidosis, Type I
Organism: Homo sapiens
Source: DisGeNet, disease

Members (2):
1. PDHA1, PDHB